Automatic matches of the figure's words to Homo sapiens gene names (unchecked): EGFR, GSK3B, IRS1, FOXO1

Caption: Schematic summary of the findings. We found that Hrs depletion strongly inhibits myogenesis. Mechanistically, Hrs silencing impairs MRFs in the early steps of differentiation through the upregulation of the MEK/ERK signaling pathway concomitant with impaired Akt2 signaling network and activation of the downstream FOXO1 repressor of myogenesis. Upstream, degradation of EGFR, a regulator of the MEK/ERK signaling, was impaired in absence of Hrs. The activity of the myogenic repressors GSK3β was also found to be upregulated when Hrs was absent. Inhibition of GSK3β by the azakenpaullone GSK3β-specific inhibitor compound significantly restores the impaired differentiation observed in Hrs-depleted cells. In addition, functional autophagy that is required for myogenesis was also found to be strongly inhibited. Left panel: under normal condition. Right panel: upon Hrs depletion
Paper: The ESCRT-0 subcomplex component Hrs/Hgs is a master regulator of myogenesis via modulation of signaling and degradation pathways. L. Coudert, et al. BMC Biol. 2021;19:153. PMC8323235, F9
Pathway figure: ESCRT-0 subcomplex component Hrs/Hgs is a master regulator of myogenesis via modulation of signaling and degradation pathways
